EC 1.1.1.85: 3-isopropylmalate dehydrogenase (BRENDA) (part 7 of 8)
Reaction: (2R,3S)-3-isopropylmalate + NAD+ = (2S)-2-isopropyl-3-oxosuccinate + NADH + H+

Crystal structure:
- ammonium sulfate precipitation, crystals diffract beyond 2.5 A resolution and are quite stable against X-rays, recombinant enzyme expressed in Escherichia coli; Thermus thermophilus [Katsube 1988]
- apo-form without substrate and in complex with the divalent metalion, in complexes with both Mn2+ and 3-isopropylmalate, as well as with both Mn2+ and NADH, at resolutions ranging from 1.8 to 2.5 A. Identification of two hinges at the interdomain region, hinge 1 between alphad and betaF as well as hinge 2 between alphah and betaE with a possible operational mechanism upon the action of the substrates. The interactions of the protein with Mn2+ and isopropylmalate are mainly responsible for the domain closure. Upon binding into the cleft of the interdomain region, the substrate isopropylmalate induces a relative movement of the secondary structural elements betaE, betaF, betaG, alphad and alphah. A movement of the loop bearing the amino acid Tyr139 precedes the interacting arm of the subunit. The tyrosyl ring rotates and moves by at least 5 A upon substrate binding. Thereby, new hydrophobic interactions are formed above the buried isopropyl-group of isopropylmalate. Domain closure is then completed only through subunit interactions. A loop of one subunit that is inserted into the interdomain cavity of the other subunit extends the area with the hydrophobic interactions, providing an example of the cooperativity between interdomain and intersubunit interactions; Thermus thermophilus [Graczer 2011b]
- crystal structure of mutant H15Y/E57V/S72I/R85M/Y86A/M208T/F217Y/V238M/R310M is determined at 2.4 A; Thermus thermophilus [Suzuki 2010]
- crystal structure of Thermus thermophilus IPMDH in a ternary complex with NAD+ and the inhibitor ((2S,3S)-3-methylmercaptomalate) is determined at 2.8 A resolution. The inhibitor exists as a decarboxylated product with an enol/enolate form in the active site. The product interacts with Arg94, Asn102, Ser259, Glu270, and a water molecule hydrogen-bonding with Arg132. All interactions between the product and the enzyme are observed in the position associated with keto-enol tautomerization; Thermus thermophilus [Nango 2009]
- crystal structures of Escherichia coli and Salmonella typhimurium 3-isopropylmalate dehydrogenase and comparison with their thermophilic counterpart from Thermus thermophilus; Salmonella enterica subsp. enterica serovar Typhimurium, Escherichia coli [Wallon 1997a]
- crystallized by the vapor-diffusion method, space group P2221. The crystallization requires 2-methyl-2,4-pentanediol to avoid twinning of the crystals; Sulfolobus sp. [Suzuki 1998]
- enzyme in complex with 3-isopropylmalate; Acidithiobacillus ferrooxidans [Imada 1998]
- enzyme in complex with NAD+; Thermus thermophilus [Hurley 1994]
- hanging drop vapor diffusion method, chimeric enzyme constructed by fusing the gene of Bacillus subtilis and Thermus thermophilus coding for 3-isopropylmalate dehydrogenase, expression in Escherichia coli; Bacillus subtilis, Thermus thermophilus [Onodera 1991]
- in complex with (2R,3S)-3-isopropylmalate and Mg2+, hanging drop vapor diffusion method, using 2.0 M (NH4)2SO4, 200 mM NaCl, and 100 mM sodium cacodylate pH 6.5; Sulfolobus acidocaldarius [Takahashi 2016]
- in complex with either isopropylmalate and Mg2+ or NAD+, hanging drop vapor diffusion method, using 1.0 M ammonium phosphate, 0.1 M imidazole, pH 8.0; Arabidopsis thaliana [Lee 2016]
- in complex with Mn2+, (2R,3S)-3-isopropylmalate, and NADH, hanging drop vapor diffusion method, using 20% (w/v) PEG 6000, 0.1 M MOPS/KOH, pH 7.6, and 10% (v/v) ethanol; Thermus thermophilus [Pallo 2014]
- mutant enzyme E270A, hanging drop vapor diffusion method, using 20% (w/v) PEG 6000, 0.1 M MOPS/KOH pH 7.6, and 10% (v/v) ethanol; Thermus thermophilus [Graczer 2015]
- mutant enzymes A172V, A172G and A172F. As in the case of A172L enzyme, the A172F mutant can not be crystallized by the salting-out technique with ammonium sulfate. The crystal is obtained at pH 4.8 using polyethylene glycol 4000 as a precipitant. Crystals of mutant enzyme A172E are obtained from a drop equilibrated with reservoir solution consisting of 0.8 M ammonium sulfate pH 6.0 at either 15°C or 20°C K. Two types of crystals: one hexagonal bipyramidal and the other is tetragonal; Thermus thermophilus [Qu 2001]
- recombinant enzyme expressed in Escherichia coli, ammonium sulfate precipitation; Thermus thermophilus [Yamada 1990]
- structures of 3-isopropylmalate dehydrogenase at about 2 A resolution under pressures ranging from 0.1 to 650 MPa. Most of the protein cavities are monotonically compressed as the pressure increases. The volume of one particular cavity at the dimer interface increases at pressures over 340 MPa. In parallel with this volume increase, water penetration into the cavity occurs at pressures over 410 MPa.The generation of a new cleft on the molecular surface accompanied by water penetration can be observed at pressures over 580 MPa; Shewanella oneidensis [Nagae 2012a]
- study of the mutant enzymes G240A and L246E/V249M by X-ray crystallography; Thermus thermophilus [Moriyma 1995]
- tertiary structure solved by X-ray crystallography at 2.2 A resolution; Thermus thermophilus [Akanuma 2019]
- The crystal structure is determined at 1.65 A resolution. The crystals contain two functional dimers in the asymmetric unit in an arrangement close to a tetramer of D2 symmetry.; Mycobacterium tuberculosis [Singh 2005]
- to 1.5 A resolution. Comparison of enzyme structures from the obligate piezophile Shewanella benthica DB21MT-2 and the nonpiezophile Shewanella oneidensis MR-1. The Shewanella benthica enzyme is in a more open form and has a larger internal cavity volume than Shewanella oneidensis IPMDH at atmospheric pressure. The loosely packed structure of Shewanella benthica IPMDH may help it to avoid pressure-induced distortion of the native structure and to remain active at higher pressures than Shewanella oneidensis IPMDH; Shewanella benthica, Shewanella oneidensis [Nagae 2012b]
- to 2.25 A resolution. Modeling of 3-isopropylmalate binding in the isoform IPMDH2 active site. Results suggest that substitution of one active site residue may lead to altered substrate specificity and metabolic function; Arabidopsis thaliana [He 2011a]
- using the hanging-drop vapour diffusion method crystals of Tt-IPMDH are grown in the following combinations: Apo Tt-IPMDH (crystal diffracted to a resolution of about 1.8 A), Tt-IPMDH in complex with Mn2+ (crystal diffracted to a resolution of about 2.5 A), Tt-IPMDH in complex with Mn2+ and beta-3-isopropylmalate (crystal diffracted to a resolution of 2.2 A), Tt-IPMDH in complex with Mn2+ and NADH (crystal diffracted to a resolution of 2.5 A), and Tt-IPMDH in complex with Mn2+, beta-3-isopropylmalate and NADH (crystal diffracted to a resolution of 2.75 A); Thermus thermophilus [Merli 2010]

Cloning:
- cloned into the pIVEX2.4d vector and expressed in Escherichia coli; Alvinella pompejana [Lee 2008]
- construction of a chimeric gene by fusing the Bacillus subtilis and Thermus thermophilus genes coding for 3-isopropylmalate dehydrogenase, expression in Escherichia coli; Bacillus subtilis, Thermus thermophilus [Onodera 1991]
- effectively expressed both Escherichia coli and Bacillus subtilis; Citrobacter freundii [Karube 1984]
- expressed as His-tagged and non-His-tagged fusion proteins in Escherichia coli; Thermus thermophilus [Graczer 2007]
- expressed in Escherichia coli; Thermus thermophilus [Suzuki 2010]
- expressed in Escherichia coli as a His-tagged fusion protein; Methanocaldococcus jannaschii, Thermus thermophilus, Shewanella oneidensis, Shewanella benthica [Drevland 2007, Merli 2010, Kasahara 2009]
- expressed in Escherichia coli BL21(DE3) cells; Arabidopsis thaliana [Lee 2016]
- expressed in Escherichia coli BL21(DE3)Codon-Plus-RIL cells; Sulfolobus acidocaldarius [Takahashi 2016]
- expressed in Escherichia coli HB101 cells; Shewanella benthica, Shewanella oneidensis [Hamajima 2016]
- expression in Escherichia coli; Acidithiobacillus ferrooxidans, Acetobacter aceti, Bacillus sp. (in: Bacteria), Clostridium butyricum, Thermus thermophilus, Sulfurisphaera tokodaii [Inagaki 1990, Okumura 1988, Kato 1984, Ishi 1983, Croft 1987, Suzuki 1997]
- expression in Escherichia coli and Bacillus subtilis using pLS353 as a vector and PstI as an enzyme, enzyme activities in both Escherichia coli and Bacillus subtilis transformants are 4-8fold higher than those in the present strains; Citrobacter freundii [Urano 1985]
- expression in Escherichia coli C6000 using pBR322 as a vector plasmid; Weizmannia coagulans [Sekiguchi 1984]
- expression in Escherichia coli or yeast; Saccharomyces cerevisiae [Kohlhaw 1988]
- expression in Escherichia coli using pBR322 as a vector; [Bacillus] caldotenax, [Bacillus] caldolyticus, Thermus thermophilus [Sekiguchi 1986a, Tanaka 1981]
- expression of wild-type and mutant enzymes in Escherichia coli; Thermus thermophilus [Suzuki 2001]
- gene LEU2, DNA and amino acid sequence determination and analysis, sequence comparison, subcloning in Escherichia coli, and complementation of an enzyme-deficient Saccharomyces cerevisiae strain HS1-2; Kazachstania humilis [Turakainen 2005]
- gene leuB, DNA and amino acid sequence determination and analysis, phylogenetic analysis, expression of wild-type and mutants in Escherichia coli strain MA153; Thermus thermophilus [Watanabe 2006b]
- gene leuB, expression of wild-type and mutant enzymes in Escherichia coli strain MA153; Sulfurisphaera tokodaii [Sasaki 2008]
- gene leuB, expression of wild-type and mutants in Escherichia coli strain MA153; Thermus thermophilus [Watanabe 2006a]
- genes IMD1, IMD2, and IMD3, DNA and amino acid sequence determination and analysis, expression analysis, complementation of the deficient Saccharomyces cerevisiae strain BY4741; Arabidopsis thaliana [Nozawa 2005]
- phylogenetic analysis, comparison to isocitrate dehydrogenase, EC 1.1.1.41, overview; Thermus thermophilus, Leptospira interrogans, Salmonella enterica subsp. enterica serovar Typhimurium, Clostridium pasteurianum, Bacteroides fragilis, Brassica napus, Arthrospira platensis, Acidithiobacillus ferrooxidans, Azotobacter vinelandii, Agrobacterium tumefaciens, Saccharomyces cerevisiae, Aspergillus niger, Zymoseptoria tritici, Eremothecium gossypii, Ogataea angusta, Cyberlindnera jadinii, [Candida] boidinii, Scheffersomyces stipitis, Candida maltosa, Escherichia coli, Mycobacterium tuberculosis variant bovis, Thermus aquaticus [Kalinina 2006]
- recombinant enzyme expression in Escherichia coli; Escherichia coli [Hajdu 2009]
- the sequence motif is introduced into a mesophilic Escherichia coli isopropylmalate dehydrogenase, one by one. The introduction of the whole motif leads the mesophilic enzyme to be more unstable whereas substitution of only one amino acid residue in the motif thermostabilizes the enzyme; Thermus thermophilus [Aoshima 1997]
- two ancestral sequences of 3-isopropylmalate dehydrogenase (ancIPMDH-IQ and ancIPMDH-ML) are designed by an ancestral sequence reconstruction technique based on a phylogenetic analysis of extant homologous amino acid sequences. Genes encoding the designed sequences are artificially synthesized and expressed in Escherichia coli; synthetic construct [Furukawa 2020]
- wild type and mutant leuB genes are overexpressed in Escherichia coli; Sulfurisphaera tokodaii [Miyazaki 2001]

Purification:
- DE52 column chromatography, phenyl Sepharose column chromatography, and Superdex 200 gel filtration; Sulfolobus acidocaldarius [Takahashi 2016]
- gene cloned in Escherichia coli; Thermus thermophilus [Yamada 1990, Aoshima 1997]
- Ni Sepharose 6 column chromatography; Shewanella benthica, Shewanella oneidensis [Hamajima 2016]
- Ni-NTA column chromatography and Superdex 200 gel filtration; Arabidopsis thaliana [Lee 2016]
- overexpression in Escherichia coli; Acidithiobacillus ferrooxidans [Matsunami 1998]
- partial; Thermus thermophilus [Tanaka 1981]
- purified by heat treatment followed by nickel affinity chromatography; Methanocaldococcus jannaschii [Drevland 2007]
- recombinant enzyme; Escherichia coli [Hajdu 2009]
- recombinant enzyme expressed in Escherichia coli; Weizmannia coagulans, Acidithiobacillus ferrooxidans, Escherichia coli [Sekiguchi 1984, Kawaguchi 1993, Wallon 1997b]
- recombinant wild-type and mutant enzymes from Escherichia coli strain MA153 by anion exchange and hydrophobic interaction chromatography; Sulfurisphaera tokodaii [Sasaki 2008]
- recombinant wild-type and mutants from Escherichia coli strain MA153 by anion exchange and adsorption chromatography; Thermus thermophilus [Watanabe 2006a]
- using a HisTrap HP column; Shewanella oneidensis, Shewanella benthica [Kasahara 2009]
- using Ni-NTA chromatography; Thermus thermophilus [Merli 2010]

Renaturation:
- enzyme solution containing 3.2 M urea is diluted 10times with a urea-free buffer. In samples containing 0.2 mM MnCl2 the activity is restored to 55-60%, full activity is recovered in absence of MnCl2; Thermus thermophilus [Yamada 1990]
- refolding mechanism of the homodimeric enzyme, dilution of the denatured protein, overview. Association of the two polypeptide chains occurs at the beginning of refolding; Vibrio sp., Escherichia coli [Graczer 2009]
- refolding mechanism of the homodimeric enzyme, dilution of the denatured protein, overview. Association of the two polypeptide chains occurs at the beginning of refolding, overview; Thermus thermophilus [Graczer 2009]

Application:
- analysis (cloning of a fragment of DNA carrying the gene for 3-IMDH will be useful in the development of transformation methods in Candida albicans); Candida albicans [Jenkinson 1988]
- analysis (the cloned 3-isopropylmalate dehydrogenase gene can be used as a genetic marker in constructing vectors in Citrobacter freundii); Citrobacter freundii [Urano 1985]
- analysis (use of the cloned 3-isopropylmalate dehydrogenase gene for the development of a new host-vector system for cloning in Acetobacter aceti); Acetobacter aceti [Okumura 1988]

Names used:
- 3-IPM-DH; Shewanella oneidensis [Nagae 2012a]
- 3-isopropylmalate dehydrogenase; Thermus thermophilus, Bacillus subtilis, Alvinella pompejana [Suzuki 2002, Ohkuri 2003, Lee 2008, Graczer 2007, Ohkuri 2007, Merli 2010, Nango 2009]
- 3-isopropylmalateDH; Bacillus subtilis [Ohkuri 2007]
- APS IPMDH; Alvinella pompejana [Lee 2008]
- beta-isopropylmalate dehydrogenase; Kazachstania humilis [Turakainen 2005]
- Bs3-isopropylmalateDH; Bacillus subtilis [Ohkuri 2007]
- IMDH; Thermus thermophilus, Leptospira interrogans, Salmonella enterica subsp. enterica serovar Typhimurium, Clostridium pasteurianum, Bacteroides fragilis, Brassica napus, Arthrospira platensis, Acidithiobacillus ferrooxidans, Azotobacter vinelandii, Agrobacterium tumefaciens, Saccharomyces cerevisiae, Aspergillus niger, Zymoseptoria tritici, Eremothecium gossypii, Ogataea angusta, Cyberlindnera jadinii, [Candida] boidinii, Scheffersomyces stipitis, Candida maltosa, Escherichia coli, Mycobacterium tuberculosis variant bovis, Thermus aquaticus [Kalinina 2006, Lunzer 2005]
- IPMDH; Arabidopsis thaliana, Thermus thermophilus, Methanocaldococcus jannaschii, Vibrio sp., Escherichia coli, Sulfurisphaera tokodaii, Shewanella benthica, Shewanella oneidensis, Sulfolobus acidocaldarius, Mucor circinelloides, synthetic construct [Nozawa 2005, Watanabe 2006a, Watanabe 2006b, Drevland 2007, Graczer 2007, Graczer 2009, Hajdu 2009, Sasaki 2008, Suzuki 2010, Nango 2009, Nagae 2012b, Miyazaki 2001, Graczer 2016, Hamajima 2014, Hamajima 2016, Takahashi 2016, Pallo 2014, Graczer 2015, Sharma 2015, Kotsuka 1996, Ohmae 2018, Khan 2020, Tang 2020, Sharma 2020, Furukawa 2020]
- IPMDH; further papers [Chen 2021, Akanuma 2019]
- IPMDH1; Arabidopsis thaliana [Chen 2021]
- IPMDH1 (isoform); Arabidopsis thaliana [He 2013]
- IPMDH2; Arabidopsis thaliana [Lee 2016, Chen 2021]
- IPMDH2 (isoform); Arabidopsis thaliana [He 2013]
- IPMDH3; Arabidopsis thaliana [Chen 2021]
- IPMDH3 (isoform); Arabidopsis thaliana [He 2013]
- isopropylmalate dehydrogenase; Arabidopsis thaliana, Escherichia coli, Methanocaldococcus jannaschii, Thermus thermophilus [Nozawa 2005, Lunzer 2005, Drevland 2007, Pallo 2014, Graczer 2015, Lee 2016, Sharma 2015, He 2013, Chen 2021]
- leuB; Sulfurisphaera tokodaii, Thermus thermophilus, Mucor circinelloides [Miyazaki 2001, Sharma 2015, Kotsuka 1996, Tang 2020]
- NAD-dependent isopropylmalate dehydrogenase; Thermus thermophilus, Leptospira interrogans, Salmonella enterica subsp. enterica serovar Typhimurium, Clostridium pasteurianum, Bacteroides fragilis, Brassica napus, Arthrospira platensis, Acidithiobacillus ferrooxidans, Azotobacter vinelandii, Agrobacterium tumefaciens, Saccharomyces cerevisiae, Aspergillus niger, Zymoseptoria tritici, Eremothecium gossypii, Ogataea angusta, Cyberlindnera jadinii, [Candida] boidinii, Scheffersomyces stipitis, Candida maltosa, Escherichia coli, Mycobacterium tuberculosis variant bovis, Thermus aquaticus [Kalinina 2006]
- Saci_0600; Sulfolobus acidocaldarius [Takahashi 2016]
- SbIPMDH; Shewanella benthica [Kasahara 2009]
- SoIPMDH; Shewanella oneidensis [Kasahara 2009]
- Tt-beta-3-isopropylmalateDH; Thermus thermophilus [Merli 2010]
- two-domain 3-isopropylmalate dehydrogenase; Vibrio sp., Escherichia coli, Thermus thermophilus [Graczer 2009]
- Ydr417cp; Saccharomyces cerevisiae [Kalinina 2006]

References:
[Onodera 1991] Onodera, K.; Moriyama, H.; Takenaka, A.; Tanaka, N.; Akutsu, N.; Muro, M.; Oshima, T.; Imada, K.; Sato, M.; Katsube, Y. Crystallization and preliminary X-ray studies of a Bacillus subtilis and Thermus thermophilus HB8 chimeric 3-isopropylmalate dehydrogenase (1991), J. Biochem., 109, 1-2.
[Yamada 1990] Yamada, T.; Akutsu, N.; Miyazaki, K.; Kakinuma, K.; Yoshida, M.; Oshima, T. Purification, catalytic properties, and thermal stability of threo-Ds-3-isopropylmalate dehydrogenase coded by leuB gene from an extreme thermophile, Thermus thermophilus strain HB8 (1990), J. Biochem., 108, 449-456.
[Inagaki 1990] Inagaki, K.; Kawaguchi, H.; Kuwata, Y.; Sugio, T.; Tanaka, H.; Tano, T. Cloning and expression of the Thiobacillus ferrooxidans 3-isopropylmalate dehydrogenase gene in Escherichia coli (1990), J. Ferment. Bioeng., 70, 71-74.
[Kohlhaw 1988] Kohlhaw, G.B. beta-Isopropylmalate dehydrogenase from yeast (1988), Methods Enzymol., 166, 429-435.
[Okumura 1988] Okumura, H.; Tagami, H.; Fukaya, M.; Masai, H.; Kawamura, Y.; Horinouchi, S.; Beppu, T. Cloning of the beta-isopropylmalate dehydrogenase gene from Acetobacter aceti and its use for construction of a new host-vector system for Acetobacter (1988), Agric. Biol. Chem., 52, 3125-3129.
[Katsube 1988] Katsube, Y.; Tanaka, N.; Takenaka, A.; Yamada, T.; Oshima, T. Crystallization and preliminary X-ray data for 3-isopropylmalate dehydrogenase of Thermus thermophilus (1988), J. Biochem., 104, 679-680.
[Jenkinson 1988] Jenkinson, H.F.; Shep, G.P.; Shepherd, M.G. Cloning and expression of the 3-isopropylmalate dehydrogenase gene from Candida albicans (1988), FEMS Microbiol. Lett., 49, 285-288.
[Sekiguchi 1986a] Sekiguchi, T.; Suda, M.; Sekiguchi, T.; Nosoh, Y. Cloning and DNA homology of 3-isopropylmalate dehydrogenase genes from thermophilic bacilli (1986), FEMS Microbiol. Lett., 36, 41-45.
[Urano 1985] Urano, N.; Kanayama, H.; Karube, I. Restriction mapping and partial characterization of beta-isopropylmalate dehydrogenase gene cloned from Citrobacter freundii (1985), J. Biotechnol., 2, 39-45.
[Karube 1984] Karube, I.; Urano, N.; Kanayama, H. Cloning and expression of Citrobacter freundii beta-isopropylmalate dehydrogenase gene in both Escherichia coli and Bacillus subtilis (1984), Appl. Microbiol. Biotechnol., 20, 340-343.
[Sekiguchi 1984] Sekiguchi, T.; Harada, Y.; Shishido, K.; Nosoh, Y. Cloning of beta-isopropylmalate dehydrogenase gene from Bacillus coagulans in Escherichia coli and purification and properties of the enzyme (1984), Biochim. Biophys. Acta, 788, 267-273.
[Kato 1984] Kato, C.; Honda, H.; Kudo, T.; Horikoshi, K. Molecular cloning and Expression of beta-isopropylmalate dehydrogenase gene from alkalophilic Bacillus in Escherichia coli (1984), J. Ferment. Technol., 62, 77-80.
[Ishi 1983] Ishi, K.; Kudo, T.; Honda, H.; Horikoshi, K. Molecular cloning of beta-isopropylmalate dehydrogenase gene from Clostridium butyricum M588 (1983), Agric. Biol. Chem., 47, 2313-2317.
[Tanaka 1981] Tanaka, T.; Kawano, N.; Oshima, T. Cloning of 3-isopropylmalate dehydrogenase gene of an extreme thermophile and partial purification of the gene product (1981), Biochemistry, 89, 677-682.
[Croft 1987] Croft, J.E.; Love, D.R.; Bergquist, P.L. Expression of leucine genes from an extremely thermophilic bacterium in Escherichia coli (1987), Mol. Gen. Genet., 210, 490-497.
[Wallon 1997a] Wallon, G.; Kryger, G.; Lovett, S.T.; Oshima, T.; Ringe, D.; Petsko, G.A. Crystal structures of Escherichia coli and Salmonella typhimurium 3-isopropylmalate dehydrogenase and comparison with their thermophilic counterpart from Thermus thermophilus (1997), J. Mol. Biol., 266, 1016-1031.
[Suzuki 2001] Suzuki, T.; Yasugi, M.; Arisaka, F.; Yamagishi, A.; Oshima, T. Adaptation of a thermophilic enzyme, 3-isopropylmalate dehydrogenase, to low temperatures (2001), Protein Eng., 14, 85-91.
[Aoshima 1997] Aoshima, M.; Oshima, T. Stabilization of Escherichia coli isopropylmalate dehydrogenase by single amino acid substitution (1997), Protein Eng., 10, 249-254.
[Qu 2001] Qu, C.; Akanuma, S.; Tanaka, N.; Moriyama, H.; Oshima, T. Design, X-ray crystallography, molecular modelling and thermal stability studies of mutant enzymes at site 172 of 3-isopropylmalate dehydrogenase from Thermus thermophilus (2001), Acta Crystallogr. Sect. D, 57, 225-232.
[Matsunami 1998] Matsunami, H.; Kawaguchi, H.; Inagaki, K.; Eguchi, T.; Kakinuma, K.; Tanaka, H. Overproduction and substrate specificity of 3-isopropylmalate dehydrogenase from Thiobacillus ferrooxidans (1998), Biosci. Biotechnol. Biochem., 62, 372-373.
[Kawaguchi 1993] Kawaguchi, H.; Inagaki, K.; Kuwata, Y.; Tanaka, H.; Tano, T. 3-Isopropylmalate dehydrogenase from chemolithoautotroph Thiobacillus ferrooxidans: DNA sequence, enzyme purification, and characterization (1993), J. Biochem., 114, 370-377.
[Wallon 1997b] Wallon, G.; Yamamoto, K.; Kirino, H.; Yamagishi, A.; Lovett, S.T.; Petsko, G.A.; Oshima, T. Purification, catalytic properties and thermostability of 3-isopropylmalate dehydrogenase from Escherichia coli (1997), Biochim. Biophys. Acta, 1337, 105-112.
[Hurley 1994] Hurley, J.H.; Dean, A.M. Structure of 3-isopropylmalate dehydrogenase in complex with NAD+: ligand-induced loop closing and mechanism for cofactor specificity (1994), Structure, 2, 1007-1016.
[Imada 1998] Imada, K.; Inagaki, K.; Matsunami, H.; Kawaguchi, H.; Tanaka, H.; Tanaka, N.; Namba, K. Structure of 3-isopropylmalate dehydrogenase in complex with 3-isopropylmalate at 2.0 A resolution: the role of Glu88 in the unique substrate-recognition mechanism (1998), Structure, 6, 971-982.
[Moriyma 1995] Moriyma, H.; Onodera, K.; Sakurai, M.; Tanaka, N.; Kirino-Kagawa, H.; Oshima, T.; Katsube, Y. The crystal structures of mutated 3-isopropylmalate dehydrogenase from Thermus thermophilus HB8 and their relationship to the thermostability of the enzyme (1995), J. Biochem., 117(2), 408-413.
[Singh 2005] Singh, R.K.; Kefala, G.; Janowski, R.; Mueller-Dieckmann, C.; von Kries, J.P.; Weiss, M.S. The High-resolution Structure of LeuB (Rv2995c) from Mycobacterium tuberculosis (2005), J. Mol. Biol., 346, 1-11.
[Suzuki 2002] Suzuki, T.; Yasugi, M.; Arisaka, F.; Oshima, T.; Yamagishi, A. Cold-adaptation mechanism of mutant enzymes of 3-isopropylmalate dehydrogenase from Thermus thermophilus (2002), Protein Eng., 15, 471-476.
[Ohkuri 2003] Ohkuri, T.; Yamagishi, A. Increased thermal stability against irreversible inactivation of 3-isopropylmalate dehydrogenase induced by decreased van der Waals volume at the subunit interface (2003), Protein Eng., 16, 615-621.
[Nozawa 2005] Nozawa, A.; Takano, J.; Miwa, K.; Nakagawa, Y.; Fujiwara, T. Cloning of cDNAs encoding isopropylmalate dehydrogenase from Arabidopsis thaliana and accumulation patterns of their transcripts (2005), Biosci. Biotechnol. Biochem., 69, 806-810.
[Watanabe 2006a] Watanabe, K.; Yamagishi, A. The effects of multiple ancestral residues on the Thermus thermophilus 3-isopropylmalate dehydrogenase (2006), FEBS Lett., 580, 3867-3871.
[Watanabe 2006b] Watanabe, K.; Ohkuri, T.; Yokobori, S.; Yamagishi, A. Designing thermostable proteins: ancestral mutants of 3-isopropylmalate dehydrogenase designed by using a phylogenetic tree (2006), J. Mol. Biol., 355, 664-674.
[Kalinina 2006] Kalinina, O.V.; Gelfand, M.S. Amino acid residues that determine functional specificity of NADP- and NAD-dependent isocitrate and isopropylmalate dehydrogenases (2006), Proteins, 64, 1001-1009.
[Lunzer 2005] Lunzer, M.; Miller, S.P.; Felsheim, R.; Dean, A.M. The biochemical architecture of an ancient adaptive landscape (2005), Science, 310, 499-501.
[Turakainen 2005] Turakainen, H.; Korhola, M. Cloning, sequencing and application of the LEU2 gene from the sour dough yeast Candida milleri (2005), Yeast, 22, 805-812.
[Suzuki 1998] Suzuki, T.; Moriyama, H.; Hirose, R.; Sakurai, M.; Tanaka, N.; Oshima, T. Crystallization and preliminary X-ray studies on the hyperstable 3-isopropylmalate dehydrogenase from the thermoacidophilic archaeon Sulfolobus sp. strain 7 (1998), Acta Crystallogr. Sect. D, 54, 444-445.
[Suzuki 1997] Suzuki, T.; Inoki, Y.; Yamagishi, A.; Iwasaki, T.; Wakagi, T.; Oshima, T. Molecular and phylogenetic characterization of isopropylmalate dehydrogenase of a thermoacidophilic archaeon, Sulfolobus sp. strain 7 (1997), J. Bacteriol., 179, 1174-1179.
[Drevland 2007] Drevland, R.M.; Waheed, A.; Graham, D.E. Enzymology and evolution of the pyruvate pathway to 2-oxobutyrate in Methanocaldococcus jannaschii (2007), J. Bacteriol., 189, 4391-4400.
[Lee 2008] Lee, C.K.; Cary, S.C.; Murray, A.E.; Daniel, R.M. Enzymic approach to eurythermalism of Alvinella pompejana and its episymbionts (2008), Appl. Environ. Microbiol., 74, 774-782.
[Graczer 2007] Graczer, E.; Varga, A.; Hajdu, I.; Melnik, B.; Szilagyi, A.; Semisotnov, G.; Zavodszky, P.; Vas, M. Rates of unfolding, rather than refolding, determine thermal stabilities of thermophilic, mesophilic, and psychrotrophic 3-isopropylmalate dehydrogenases (2007), Biochemistry, 46, 11536-11549.
[Ohkuri 2007] Ohkuri, T.; Yamagishi, A. The effects of mutations at position 253 on the thermostability of the Bacillus subtilis 3-isopropylmalate dehydrogenase subunit interface (2007), J. Biochem., 141, 791-797.
[Graczer 2009] Graczer, E.; Varga, A.; Melnik, B.; Semisotnov, G.; Zavodszky, P.; Vas, M. Symmetrical refolding of protein domains and subunits: example of the dimeric two-domain 3-isopropylmalate dehydrogenases (2009), Biochemistry, 48, 1123-1134.
[Hajdu 2009] Hajdu, I.; Szilagyi, A.; Kardos, J.; Zavodszky, P. A link between hinge-bending domain motions and the temperature dependence of catalysis in 3-isopropylmalate dehydrogenase (2009), Biophys. J., 96, 5003-5012.
[Sasaki 2008] Sasaki, M.; Uno, M.; Akanuma, S.; Yamagishi, A. Random mutagenesis improves the low-temperature activity of the tetrameric 3-isopropylmalate dehydrogenase from the hyperthermophile Sulfolobus tokodaii (2008), Protein Eng. Des. Sel., 21, 721-727.
[Merli 2010] Merli, A.; Manikandan, K.; Graczer, E.; Schuldt, L.; Singh, R.K.; Zavodszky, P.; Vas, M.; Weiss, M.S. Crystallization and preliminary X-ray diffraction analysis of various enzyme-substrate complexes of isopropylmalate dehydrogenase from Thermus thermophilus (2010), Acta Crystallogr. Sect. F, 66, 738-743.
[Suzuki 2010] Suzuki, Y.; Asada, K.; Miyazaki, J.; Tomita, T.; Kuzuyama, T.; Nishiyama, M. Enhancement of latent 3-isopropylmalate dehydrogenase activity of promiscuous homoisocitrate dehydrogenase by directed evolution (2010), Biochem. J., 431, 401-410.
[Nango 2009] Nango, E.; Yamamoto, T.; Kumasaka, T.; Eguchi, T. Crystal structure of 3-isopropylmalate dehydrogenase in complex with NAD(+) and a designed inhibitor (2009), Bioorg. Med. Chem., 17, 7789-7794.
[Kasahara 2009] Kasahara, R.; Sato, T.; Tamegai, H.; Kato, C. Piezo-adapted (2R,3S)-3-isopropylmalate dehydrogenase of the obligate piezophile Shewanella benthica DB21MT-2 isolated from the 11,000-m depth of the Mariana Trench (2009), Biosci. Biotechnol. Biochem., 73, 2541-2543.
[Nagae 2012a] Nagae, T.; Kawamura, T.; Chavas, L.M.; Niwa, K.; Hasegawa, M.; Kato, C.; Watanabe, N. High-pressure-induced water penetration into 3-isopropylmalate dehydrogenase (2012), Acta Crystallogr. Sect. D, 68, 300-309.
[Nagae 2012b] Nagae, T.; Kato, C.; Watanabe, N. Structural analysis of 3-isopropylmalate dehydrogenase from the obligate piezophile Shewanella benthica DB21MT-2 and the nonpiezophile Shewanella oneidensis MR-1 (2012), Acta Crystallogr. Sect. F, 68, 265-268.
[Miyazaki 2001] Miyazaki, J.; Nakaya, S.; Suzuki, T.; Tamakoshi, M.; Oshima, T.; Yamagishi, A. Ancestral residues stabilizing 3-isopropylmalate dehydrogenase of an extreme thermophile: experimental evidence supporting the thermophilic common ancestor hypothesis (2001), J. Biochem., 129, 777-782.
[He 2011a] He, Y.; Galant, A.; Pang, Q.; Strul, J.; Balogun, S.; Jez, J.; Chen, S. Structural and functional evolution of isopropylmalate dehydrogenases in the leucine and glucosinolate pathways of Arabidopsis thaliana (2011), J. Biol. Chem., 286, 28794-28801.
[Graczer 2011b] Graczer, E.; Merli, A.; Singh, R.K.; Karuppasamy, M.; Zavodszky, P.; Weiss, M.S.; Vas, M. Atomic level description of the domain closure in a dimeric enzyme: Thermus thermophilus 3-isopropylmalate dehydrogenase (2011), Mol. Biosyst., 7, 1646-1659.
[Graczer 2016] Graczer, E.; Szimler, T.; Garamszegi, A.; Konarev, P.V.; Labas, A.; Olah, J.; Pallo, A.; Svergun, D.I.; Merli, A.; Zavodszky, P.; Weiss, M.S.; Vas, M. Dual role of the active site residues of Thermus thermophilus 3-isopropylmalate dehydrogenase: chemical catalysis and domain closure (2016), Biochemistry, 55, 560-574.
[Hamajima 2014] Hamajima, Y.; Nagae, T.; Watanabe, N.; Kato-Yamada, Y.; Imai, T.; Kato, C. Pressure effects on the chimeric 3-isopropylmalate dehydrogenases of the deep-sea piezophilic Shewanella benthica and the atmospheric pressure-adapted Shewanella oneidensis (2014), Biosci. Biotechnol. Biochem., 78, 469-471.
[Hamajima 2016] Hamajima, Y.; Nagae, T.; Watanabe, N.; Ohmae, E.; Kato-Yamada, Y.; Kato, C. Pressure adaptation of 3-isopropylmalate dehydrogenase from an extremely piezophilic bacterium is attributed to a single amino acid substitution (2016), Extremophiles, 20, 177-186.
[Takahashi 2016] Takahashi, K.; Nakanishi, F.; Tomita, T.; Akiyama, N.; Lassak, K.; Albers, S.V.; Kuzuyama, T.; Nishiyama, M. Characterization of two ?-decarboxylating dehydrogenases from Sulfolobus acidocaldarius (2016), Extremophiles, 20, 843-853.
[Pallo 2014] Pallo, A.; Olah, J.; Graczer, E.; Merli, A.; Zavodszky, P.; Weiss, M.S.; Vas, M. Structural and energetic basis of isopropylmalate dehydrogenase enzyme catalysis (2014), FEBS J., 281, 5063-5076.
[Graczer 2015] Graczer, E.; Pallo, A.; Olah, J.; Szimler, T.; Konarev, P.V.; Svergun, D.I.; Merli, A.; Zavodszky, P.; Weiss, M.S.; Vas, M. Glutamate 270 plays an essential role in K+-activation and domain closure of Thermus thermophilus isopropylmalate dehydrogenase (2015), FEBS Lett., 589, 240-245.
[Lee 2016] Lee, S.G.; Nwumeh, R.; Jez, J.M. Structure and mechanism of isopropylmalate dehydrogenase from Arabidopsis thaliana: insights on leucine and aliphatic glucosinolate biosynthesis (2016), J. Biol. Chem., 291, 13421-13430.
[Sharma 2015] Sharma, R.; Sastry, G.N. Deciphering the dynamics of non-covalent interactions affecting thermal stability of a protein: molecular dynamics study on point mutant of Thermus thermophilus isopropylmalate dehydrogenase (2015), PLoS ONE, 10, e0144294.
[He 2013] He, Y.; Dai, S.; Dufresne, C.; Zhu, N.; Pang, Q.; Chen, S. Integrated proteomics and metabolomics of Arabidopsis acclimation to gene-dosage dependent perturbation of isopropylmalate dehydrogenases (2013), PLoS ONE, 8, e57118.
[Kotsuka 1996] Kotsuka, T.; Akanuma, S.; Tomuro, M.; Yamagishi, A.; Oshima, T. Further stabilization of 3-isopropylmalate dehydrogenase of an extreme thermophile, Thermus thermophilus, by a suppressor mutation method (1996), J. Bacteriol., 178, 723-727 .
[Ohmae 2018] Ohmae, E.; Hamajima, Y.; Nagae, T.; Watanabe, N.; Kato, C. Similar structural stabilities of 3-isopropylmalate dehydrogenases from the obligatory piezophilic bacterium Shewanella benthica strain DB21MT-2 and its atmospheric congener S. oneidensis strain MR-1 (2018), Biochim. Biophys. Acta Proteins Proteom., 1866, 680-691 .
[Khan 2020] Khan, M.S.; Gargiulo, S.; Soumillion, P. Promiscuous activity of 3-isopropylmalate dehydrogenase produced at physiological level affords Escherichia coli growth on D-malate (2020), FEBS Lett., 594, 2421-2430 .
[Tang 2020] Tang, X.; Chen, H.; Gu, Z.; Zhang, H.; Chen, Y.Q.; Song, Y.; Chen, W. Role of g6pdh and leuB on lipid accumulation in Mucor circinelloides (2020), J. Agric. Food Chem., 68, 4245-4251 .
[Sharma 2020] Sharma, R.; Sagurthi, S.; Narahari Sastry, G. Elucidating the preference of dimeric over monomeric form for thermal stability of Thermus thermophilus isopropylmalate dehydrogenase A molecular dynamics perspective (2020), J. Mol. Graph. Model., 96, 107530 .
[Furukawa 2020] Furukawa, R.; Toma, W.; Yamazaki, K.; Akanuma, S. Ancestral sequence reconstruction produces thermally stable enzymes with mesophilic enzyme-like catalytic properties (2020), Sci. Rep., 10, 15493 .
[Chen 2021] Chen, L.Q.; Chhajed, S.; Zhang, T.; Collins, J.M.; Pang, Q.; Song, W.; He, Y.; Chen, S. Protein complex formation in methionine chain-elongation and leucine biosynthesis (2021), Sci. Rep., 11, 3524 .
[Akanuma 2019] Akanuma, S.; Bessho, M.; Kimura, H.; Furukawa, R.; Yokobori, S.; Yamagishi, A. Establishment of mesophilic-like catalytic properties in a thermophilic enzyme without affecting its thermal stability (2019), Sci. Rep., 9, 9346 .